Text mining of the figure suggests these Homo sapiens genes: TNF, STAT3, TEAD4, TEAD1, CTNNB1

Caption: The development of gastric cancer is induced by H. pylori. Key aspects of bacterial pathopoiesis involve flagellar motility, mechanisms of adhesion, disruption of intercellular junctions, and damage to the gastric epithelium via vacuolization. The H. pylori virulence factors activate STAT3, NF-κB, ERK, Akt, and Wnt/β-catenin signaling pathways, and exert key roles in abnormal motogenic signal, hummingbird phenotype, motility and proliferation, cytoskeletal rearrangement, and disruption of cell polarity, leading to gastric carcinogenesis
Paper: Helicobacter pylori and gastric cancer: mechanisms and new perspectives. Yantao Duan, et al. J Hematol Oncol. 2025;18(NA). PMC11756206, F2
Pathway figure: Development of gastric cancer is induced by H
